vanillyl-alcohol oxidase
EC 1.1.3.38
Class: Oxidoreductases > Acting on the CH-OH group of donors > With oxygen as acceptor
Systematic name: vanillyl alcohol:oxygen oxidoreductase
Also called: 4-hydroxy-2-methoxybenzyl alcohol oxidase

[Reaction]
  vanillyl alcohol + O2 = vanillin + H2O2

[Reactions in KEGG]
  Vanillyl alcohol + Oxygen <=> 4-Hydroxy-3-methoxy-benzaldehyde + Hydrogen peroxide (R02877)

[Substrates]
  vanillyl alcohol; O2

[Products]
  vanillin; H2O2

[Pathways]
  Aminobenzoate degradation (map00627)
  Microbial metabolism in diverse environments (map01120)

[Comment]
  Vanillyl-alcohol oxidase from Penicillium simplicissimum contains covalently bound FAD. It converts a wide range of 4-hydroxybenzyl alcohols and 4-hydroxybenzylamines into the corresponding aldehydes. The allyl group of 4-allylphenols is also converted into the -CH=CH-CH2OH group.

[Orthologs]
  vanillyl-alcohol oxidase (VAOA, K20153)

[History]
  EC 1.1.3.38 created 1999

[References]
  de Jong E et al. Purification and characterization of vanillyl-alcohol oxidase from Penicillium simplicissimum. A novel aromatic alcohol oxidase containing covalently bound FAD. Eur J Biochem 208:651-7 (1992) PMID:1396672
  Fraaije MW et al. Substrate specificity of flavin-dependent vanillyl-alcohol oxidase from Penicillium simplicissimum. Evidence for the production of 4-hydroxycinnamyl alcohols from 4-allylphenols. Eur J Biochem 234:271-7 (1995) PMID:8529652
